BATF2
Organism: Homo sapiens
Identifier: Q8N1L9
Protein name: Basic leucine zipper transcriptional factor ATF-like 2

Regulation collected from pathway and interaction resources:
CTCF (Transcriptional repressor CTCF) regulates transcription of BATF2 [JASPAR, ORegAnno, PAZAR, DoRothEA confidence A; PMID 22951020]
hsa-miR-5189-3p targets the mRNA of BATF2 [miRTarBase; PMID 35246006]
hsa-miR-765 targets the mRNA of BATF2 [miRTarBase; PMID 32166887]
Binding partners, no direction known: ATXN1 [HPRD, Lit-BM-17, SPIKE; PMID 16713569, 17145710]; DAZAP2 [HPRD, IntAct, SPIKE; PMID 16189514, 19060904, 17145710]; JUNB [InnateDB, IntAct, Lit-BM-17; PMID 21988832, 23661758]

Intercellular roles and location: intracellular